A compound

Properties:
  Formula: CH3O5P
  Exact mass: 125.9718
  Mol weight: 126.01

Reactions:
  ATP + Formate <=> ADP + this compound (R00518, EC 2.7.2.6)

Pathways:
  Glyoxylate and dicarboxylate metabolism (map00630)
  Metabolic pathways (map01100)

Name of this compound: Formyl phosphate
KEGG compound C02405

Cross-references:
  PubChem: 5438
  ChEBI: 16729
  PDB-CCD: XPO[PDBj]
  J-GLOBAL: J852.762H
